Pathway: L-lysine biosynthesis via DAP pathway
Organism: Corynebacterium glutamicum (strain R)

Class: Amino-acid biosynthesis

Sub-pathway: (S)-tetrahydrodipicolinate from L-aspartate
Step 4 of 4: 4-hydroxy-tetrahydrodipicolinate reductase, gene dapB (cgR_1802), UniProt A4QEY0, EC 1.17.1.8
  (S)-2,3,4,5-tetrahydrodipicolinate + NAD(+) + H2O = (2S,4S)-4-hydroxy-2,3,4,5-tetrahydrodipicolinate + NADH + H(+) [RHEA:35323]
  (S)-2,3,4,5-tetrahydrodipicolinate + NADP(+) + H2O = (2S,4S)-4-hydroxy-2,3,4,5-tetrahydrodipicolinate + NADPH + H(+) [RHEA:35331]
  Location: Cytoplasm
  Function: Catalyzes the conversion of 4-hydroxy-tetrahydrodipicolinate (HTPA) to tetrahydrodipicolinate.
  Evidence for the pathway: by sequence model

Sub-pathway: DL-2,6-diaminopimelate from LL-2,6-diaminopimelate
Step 1 of 1: Diaminopimelate epimerase, gene dapF (cgR_1773), UniProt A4QEV1, EC 5.1.1.7
  (2S,6S)-2,6-diaminopimelate = meso-2,6-diaminopimelate [RHEA:15393]
  Location: Cytoplasm
  Evidence for the pathway: by sequence model
